Text mining of the figure suggests these Homo sapiens genes: APAF1, TOP2B, C3, C7, FADD
Text mining of the figure suggests these Mus musculus genes: Apaf1, Top2b, C3, C7, Fadd

Caption: A mechanistic view of anthracycline-induced cardiotoxicity. Anthracyclines can be taken up by hiPSC-CMs at significantly different rates and amounts due to their differences in lipophilicity. Once inside the cell, they induce alterations in several inter-linked canonical pathways (dashed arrows) such as DR signaling (purple), DNA damage/helicase inhibition (blue), dysregulation of calcium signaling (orange), reduced oxidative phosphorylation (gray), ROS production (green), and cardiac structural damage (yellow). However, the extent to which each pathway is activated or inhibited is specific for each anthracycline drug and appears to be associated with the drug’s cellular uptake
Paper: Anthracycline-Induced Cardiotoxicity: Molecular Insights Obtained from Human-Induced Pluripotent Stem Cell–Derived Cardiomyocytes (hiPSC-CMs). William P. Bozza, et al. AAPS J. 2021 Mar;23(2):44. PMC7956936, F8
Pathway figure: Mechanistic view of anthracycline-induced cardiotoxicity
